# 50S ribosomal protein L10 (rplJ, PA4272)

Organism: Pseudomonas aeruginosa PAO1
Location: Cytoplasmic
General function: cellular protein metabolic process, translation, ribosome biogenesis
Specific function: structural constituent of ribosome

## Gene Ontology
Component: intracellular; ribosome
Function: structural constituent of ribosome
Process: cellular protein metabolic process; translation; ribosome biogenesis